Proposed model of FGF23 signaling in proximal tubular cells
FGF23 acts directly on renal proximal tubules to induce phosphaturia through activation of the ERK1/2–SGK1 signaling pathway. Olena Andrukhova, et al. Bone. 2012 Sep;51(3):621-628. PMC3419258, F6

Proposed model of FGF23 signaling in proximal tubular cells. FGF23 binds to the FGFR1c-αKlotho complex and activates ERK1/2 kinase leading to SGK1 phosphorylation. SGK1 in turn phosphorylates NHERF-1, leading to internalization and degradation of NaPi-2a. PTH signals through activation of PKA and PKC, which also leads to phosphorylation of NHERF-1. KL, αKlotho; PKA, protein kinase A; PKC, protein kinase C.

Possible Homo sapiens genes, matched automatically to the figure's text: SGK1, FGF23, PTH, FGFR1
